Transport systems of one family in the Transporter Classification Database (Putative transport proteins).

Uncharacterized protein of 192 aas and 4 TMSs.
  Example: UP of Lokiarchaeum sp. GC14_75
  Protein: KKK40270 - KKK40270.1 hypothetical protein Lokiarch_52840 - Lokiarchaeum sp. GC14_75 - 4 TMS

Uncharacterized protein of 473 aas and 8 TMSs. Annotated as a ferrirhodotorulic acid ABC transporter membrane protein in the NCBI database.
  Example: UP of Campylobacter insulaenigrae
  Protein: WP_039650591.1 - ferrirhodotorulic acid ABC transporter membrane protein - Campylobacter insulaenigrae - 8 TMS

Together, these records describe The Uncharacterized Prokaryotic Protein of 8 TMSs (UPP8) Family (TC 9.B.292).